1,3-dichlorobenzene dihydrodiol (cpd22735) in ModelSEED biochemistry

formula C6H6Cl2O2, charge 0, mass 180.0; SMILES O[C@@H]1C=C(Cl)C=C(Cl)[C@@H]1O; InChIKey BZVRFLQGRRHJBO-RITPCOANSA-N

Synonyms: (1R,2S)-3,5-dichlorocyclohexa-3,5-diene-1,2-diol; 3,5-dichloro-cis-1,2-dihydroxycyclohexa-3,5-diene; m-dichlorobenzene dihydrodiol

MetaCyc CPD-10604

Formed in:
- NADH + O2 + H+ + 1,3-Dichlorobenzene => NAD + 1,3-dichlorobenzene dihydrodiol (rxn25893)
- NADH + H+ + 3,5-Dichlorocatechol => NAD + 1,3-dichlorobenzene dihydrodiol (rxn25894)